Ligand: C10orf99
Organism: Homo sapiens

Receptors in cell-cell communication lists:
- GPR15 (G protein-coupled receptor 15): listed by CellPhoneDB v5, NicheNet v2; ligand-receptor
- SUSD2 (Sushi domain-containing protein 2): listed by CellPhoneDB v5; ligand-receptor